AMP biosynthesis via de novo pathway in Rhodococcus erythropolis (strain PR4 / NBRC 100887)

Class: Purine metabolism

Sub-pathway: AMP from IMP
Step 1 of 2: Adenylosuccinate synthetase, gene purA (RER_14280), UniProt C0ZTG3, EC 6.3.4.4
  IMP + L-aspartate + GTP = N(6)-(1,2-dicarboxyethyl)-AMP + GDP + phosphate + 2 H(+) [RHEA:15753]
  Cofactors: Mg(2+)
  Location: Cytoplasm
  Function: Plays an important role in the de novo pathway of purine nucleotide biosynthesis. Catalyzes the first committed step in the biosynthesis of AMP from IMP.
  Evidence for the pathway: by sequence model
